A drug

[Properties]
* Formula: C27H29N5O3
* Exact mass: 471.2270
* Mol weight: 471.55

[Efficacy]
* Antineoplastic, Bruton's tyrosine kinase inhibitor

[Diseases]
* Mantle cell lymphoma

[Targets]
* BTK

[Pathways of the targets]
* B cell receptor signaling pathway (hsa04662)

[Metabolism]
* Enzyme: CYP3A

[Class]
* Antineoplastic
* DG01918  Tyrosine kinase inhibitor
* DG02022  BTK inhibitor
* Metabolizing enzyme substrate
* DG01633  CYP3A/CYP3A4 substrate

Name of this drug: Zanubrutinib (JAN/USAN/INN)
KEGG drug D11422
Also called: Brukinsa (TN)

[Classification]
* Anatomical Therapeutic Chemical (ATC) classification > L ANTINEOPLASTIC AND IMMUNOMODULATING AGENTS > L01 ANTINEOPLASTIC AGENTS > L01E PROTEIN KINASE INHIBITORS > L01EL Bruton's tyrosine kinase (BTK) inhibitors > L01EL03 Zanubrutinib
* USP drug classification > Antineoplastics > Molecular Target Inhibitors > Bruton Tyrosine Kinase Inhibitors > Zanubrutinib
* Therapeutic category of drugs in Japan > 4  Agents affecting cellular function > 42  Antineoplastics > 429  Miscellaneous > 4291  Other Antitumors
* Drug groups > Antineoplastic > DG01918  Tyrosine kinase inhibitor > DG02022  BTK inhibitor
* Drug groups > Metabolizing enzyme substrate > DG01633  CYP3A/CYP3A4 substrate
* Drug classes > Antineoplastic > DG02022  BTK inhibitor
* Target-based classification of drugs > Protein kinases > Non-receptor tyrosine kinases > TEC family > BTK
* New drug approvals in the USA [br08319.html] > New molecular entities and new therapeutic biological products
* New drug approvals in Europe [br08329.html] > European public assessment reports (EPAR) authorised medicine
* New drug approvals in Japan [br08318.html] > Drugs with new active ingredients
* New drug approvals in the USA, Europe and Japan [br08328.html] > Approval dates by FDA, EMA and PMDA
* Drug metabolizing enzymes and transporters [br08309.html] > Drug metabolizing enzymes

[Comment]
* Therapeutic category: 4291
* ATC code: L01EL03
* Product: D11422<JP/US>

[Cross-references]
* CAS: 1691249-45-2
* PubChem: 384585399
